The molecular mechanism by which ZEN induces apoptosis in BAECs
Zearalenone Induces Endothelial Cell Apoptosis through Activation of a Cytosolic Ca2+/ERK1/2/p53/Caspase 3 Signaling Pathway. Hyeon-Ju Lee, et al. Toxins (Basel). 2021 Mar;13(3):187. PMC8001463, F9

Schematic illustration of the molecular mechanism by which ZEN induces apoptosis in BAECs. ZEN increases the levels of cytosolic Ca2+ that are released from ER through ER Ca2+ channel activation. The increased cytosolic Ca2+ levels stimulate the phosphorylation of ERK1/2 and p53, subsequently enhancing the cleavage of caspase 3 and PARP and resulting in apoptosis of BAECs.

Possible Homo sapiens genes, matched automatically to the figure's text: MAPK3, MAPK1, TP53, TP63, TP73, PARP1, COL11A2, PARP2, PARP3, PARP4, PARP6, PARP8, PARP9, PARP10, PARP11, PARP12, PARP14, PARP15, PARP16, TNKS, TNKS2, TIPARP, CASP1, CASP2, CASP4, CASP5, CASP6, CASP8, CASP9, CASP10, CASP12, CASP14, CASP3, CASP7
